# SLC1A2 (solute carrier family 1 member 2)

Organism: Homo sapiens
Source: PhosphoSitePlus regulatory sites

Modified sites with a known effect (2):
- K551 ubiquitylation: SVIVDECkVTLAANG | function: molecular association, regulation | protein binding: GLT1 (induced) | note: formation of oligomers, epileptic seizures inhibited by APAP treatment | PMID 35938532
- K571 sumoylation: SVEEEPWkREK____ | function: molecular association, regulation; intracellular localization | protein binding: PML (induced) | PMID 17823119

Protein type: Membrane protein, integral; Membrane protein, multi-pass; Transporter; Transporter, SLC family
UniProt: P43004
